Haecon_GEMv05: Arginine and proline metabolism
Organism: Haemonchus contortus
56 reactions and 31 genes.

1. MAR03819, EC 1.5.1.12
   1-pyrroline-5-carboxylate + H+ + H2O <=> L-glutamate 5-semialdehyde  (cytosol)
   Genes: V3C99_012772

2. L-Arginine iminohydrolase (MAR03832), EC 3.5.3.6
   arginine + H2O => citrulline + H+ + NH3  (cytosol)

3. L-Proline:NADP+ 5-oxidoreductase (MAR03833), EC 1.5.1.2
   1-pyrroline-5-carboxylate + 2 H+ + NADPH => NADP+ + proline  (cytosol)
   Genes: V3C99_005133 or V3C99_006534
   Evidence: PMID 12514185, 2722838, 3768405, 6250440

4. L-Proline,2-oxoglutarate:oxygen oxidoreductase (4-hydroxylating) (MAR04776), EC 1.14.11.2
   AKG + O2 + proline => CO2 + succinate + trans-4-hydroxy-L-proline  (cytosol)
   Genes: V3C99_001230 or V3C99_001231 or V3C99_008255

5. trans-4-Hydroxy-L-proline:NAD+ 5-oxidoreductase (MAR04778), EC 1.5.1.2
   NAD+ + trans-4-hydroxy-L-proline => 2 H+ + L-1-pyrroline-3-hydroxy-5-carboxylate + NADH  (cytosol)
   Genes: V3C99_005133 or V3C99_006534
   Evidence: PMID 12514185, 3768405, 6250440, 675382

6. trans-4-Hydroxy-L-proline:NADP+ 5-oxidoreductase (MAR04780), EC 1.5.1.2
   NADP+ + trans-4-hydroxy-L-proline => 2 H+ + L-1-pyrroline-3-hydroxy-5-carboxylate + NADPH  (cytosol)
   Genes: V3C99_005133 or V3C99_006534
   Evidence: PMID 12514185, 3768405, 6250440, 675382

7. L-Proline:NAD+ 5-oxidoreductase (MAR03835), EC 1.5.1.2
   1-pyrroline-5-carboxylate + 2 H+ + NADH => NAD+ + proline  (cytosol)
   Genes: V3C99_005133 or V3C99_006534
   Evidence: PMID 12376638, 12514185, 16730026, 3768405, 6250440, 9003320

8. S-adenosyl-L-methionine carboxy-lyase [S-adenosyl 3-(methylsulfanyl)propylamine-forming] (MAR04073), EC 4.1.1.50
   H+ + SAM => CO2 + S-adenosylmethioninamine  (cytosol)
   Genes: V3C99_004351
   Evidence: PMID 1764068

9. S-adenosylmethioninamine:putrescine 3-aminopropyltransferase (MAR04075), EC 2.5.1.16
   putrescine + S-adenosylmethioninamine => 5-methylthioadenosine + H+ + spermidine  (cytosol)
   Genes: V3C99_010760
   Evidence: PMID 2730590, 3109311

10. S-methyl-5'-thioadenosine:phosphate S-methyl-5-thio-alpha-D-ribosyl-transferase (MAR05384), EC 2.4.2.28
   5-methylthioadenosine + Pi => adenine + methylthioribose-1p  (cytosol)
   Genes: V3C99_012522
   Evidence: PMID 1903946, 415762, 5378381, 7732755

11. S-adenosylmethioninamine:spermidine 3-aminopropyltransferase (MAR04077), EC 2.5.1.16, 2.5.1.22
   S-adenosylmethioninamine + spermidine => 5-methylthioadenosine + H+ + spermine  (cytosol)
   Genes: V3C99_010760
   Evidence: PMID 2730590, 3109311

12. MAR06929, EC 2.3.1.57
   CoA + H+ + N1-acetylspermine <=> acetyl-CoA + spermine  (cytosol)
   Genes: V3C99_002838
   Evidence: PMID 10978316

13. MAR06938, EC 2.3.1.57
   CoA + H+ + N1-acetylspermidine <=> acetyl-CoA + spermidine  (cytosol)
   Genes: V3C99_002838
   Evidence: PMID 10978316

14. MAR06940
   CoA + H+ + N8-acetylspermidine <=> acetyl-CoA + spermidine  (cytosol)

15. MAR06956
   CoA + H+ + N1,N12-diacetylspermine <=> acetyl-CoA + N1-acetylspermine  (cytosol)

16. MAR06960
   CoA + H+ + N1,N8-diacetylspermidine <=> acetyl-CoA + N1-acetylspermidine  (cytosol)

17. acetyl-CoA:putrescine N-acetyltransferase (MAR08603), EC 2.3.1.57
   acetyl-CoA + putrescine => CoA + H+ + N-acetylputrescine  (cytosol)
   Genes: V3C99_002838

18. N-Acetylputrescine:oxygen oxidoreductase(deaminating)(flavin-containing) (MAR08604), EC 1.4.3.4
   H2O + N-acetylputrescine + O2 => H+ + H2O2 + N4-acetylaminobutanal + NH3  (cytosol)
   Genes: V3C99_013828

19. N4-Acetylaminobutanal:NAD+ oxidoreductase (MAR08605), EC 1.2.1.3
   H2O + N4-acetylaminobutanal + NAD+ => 4-acetamidobutanoate + 2 H+ + NADH  (cytosol)
   Genes: V3C99_001141 or V3C99_001712 or V3C99_013685 or V3C99_013686

20. spermidine:NAD+ oxidoreductase (MAR06965), EC 2.5.1.46
   dehydrospermidine + H+ + NADH <=> NAD+ + spermidine  (cytosol)
   Genes: V3C99_011666
   Evidence: PMID 9188485

21. MAR06967, EC 2.5.1.46
   1,3-diaminopropane + deoxyhypusine <=> lysine + spermidine  (cytosol)
   Genes: V3C99_011666
   Evidence: PMID 9188485

22. L-Proline,2-oxoglutarate:oxygen oxidoreductase (4-hydroxylating) (MAR04777), EC 1.14.11.2
   AKG + O2 + proline => CO2 + succinate + trans-4-hydroxy-L-proline  (mitochondria)
   Genes: V3C99_001230 or V3C99_001231 or V3C99_008255

23. trans-4-Hydroxy-L-proline:NAD+ 5-oxidoreductase (MAR04779), EC 1.5.1.2
   NAD+ + trans-4-hydroxy-L-proline => 2 H+ + L-1-pyrroline-3-hydroxy-5-carboxylate + NADH  (mitochondria)
   Genes: V3C99_005133 or V3C99_006534
   Evidence: PMID 12514185, 3768405, 6250440, 675382

24. L-1-pyrroline-3-hydroxy-5-carboxylate:NAD+ oxidoreductase (MAR04784), EC 1.5.1.12
   2 H2O + L-1-pyrroline-3-hydroxy-5-carboxylate + NAD+ => H+ + L-erythro-4-hydroxyglutamate + NADH  (mitochondria)
   Genes: V3C99_012772
   Evidence: PMID 1286669, 15535970, 2211729

25. L-erythro-4-hydroxyglutamate:2-oxoglutarate aminotransferase (MAR04786), EC 2.6.1.1, 2.6.1.23
   AKG + L-erythro-4-hydroxyglutamate => 4-hydroxy-2-oxoglutarate + glutamate  (mitochondria)
   Genes: V3C99_004410 or V3C99_016521

26. L-glutamate gamma-semialdehyde:NAD+ oxidoreductase (MAR03806), EC 1.5.1.12
   glutamate + 2 H+ + NADH <=> H2O + L-glutamate 5-semialdehyde + NAD+  (mitochondria)
   Genes: V3C99_012772
   Evidence: PMID 1286669, 2211729

27. L-Ornithine:2-oxo-acid aminotransferase (MAR03807), EC 2.6.1.13
   AKG + ornithine <=> glutamate + L-glutamate 5-semialdehyde  (mitochondria)
   Genes: V3C99_002532
   Evidence: PMID 11465067, 3816496, 6819292

28. ATP:L-glutamate 5-phosphotransferase (MAR03895), EC 2.7.2.11
   ATP + glutamate => ADP + glutamyl-5-phosphate  (mitochondria)
   Genes: V3C99_017838
   Evidence: PMID 10736367, 8761662

29. L-glutamate-5-semialdehyde:NADP+ 5-oxidoreductase (phosphorylating) (MAR03897), EC 1.2.1.41
   glutamyl-5-phosphate + H+ + NADPH => L-glutamate 5-semialdehyde + NADP+ + Pi  (mitochondria)
   Genes: V3C99_017838
   Evidence: PMID 10736367, 8761662

30. MAR03820, EC 1.5.1.12
   1-pyrroline-5-carboxylate + H+ + H2O <=> L-glutamate 5-semialdehyde  (mitochondria)
   Genes: V3C99_012772
   Evidence: PMID 1286669, 2211729, 8621661

31. L-erythro-4-Hydroxyglutamate:NAD+ oxidoreductase (MAR08097), EC 1.5.1.12
   2 H+ + L-erythro-4-hydroxyglutamate + NADH <=> H2O + L-4-hydroxyglutamate semialdehyde + NAD+  (mitochondria)
   Genes: V3C99_012772

32. MAR08096, EC 1.5.1.12
   H+ + H2O + L-1-pyrroline-3-hydroxy-5-carboxylate <=> L-4-hydroxyglutamate semialdehyde  (mitochondria)
   Genes: V3C99_012772

33. D-aspartate:2-oxoglutarate aminotransferase (MAR08098), EC 2.6.1.21
   L-erythro-4-hydroxyglutamate + OAA => 4-hydroxy-2-oxoglutarate + aspartate  (mitochondria)
   Genes: V3C99_004410

34. L-1-pyrroline-3-hydroxy-5-carboxylate:NADP+ oxidoreductase (MAR04785), EC 1.5.1.12
   2 H2O + L-1-pyrroline-3-hydroxy-5-carboxylate + NADP+ => H+ + L-erythro-4-hydroxyglutamate + NADPH  (mitochondria)
   Genes: V3C99_012772
   Evidence: PMID 1286669, 2211729

35. trans-4-Hydroxy-L-proline:NADP+ 5-oxidoreductase (MAR04781), EC 1.5.1.2
   NADP+ + trans-4-hydroxy-L-proline => 2 H+ + L-1-pyrroline-3-hydroxy-5-carboxylate + NADPH  (mitochondria)
   Genes: V3C99_005133 or V3C99_006534
   Evidence: PMID 12514185, 3768405, 6250440, 675382

36. MAR06939, EC 2.3.1.57
   CoA + H+ + N1-acetylspermidine <=> acetyl-CoA + spermidine  (peroxisome)
   Genes: V3C99_002838
   Evidence: PMID 10978316

37. MAR06930, EC 2.3.1.57
   CoA + H+ + N1-acetylspermine <=> acetyl-CoA + spermine  (peroxisome)
   Genes: V3C99_002838
   Evidence: PMID 10978316

38. MAR06957
   CoA + H+ + N1,N12-diacetylspermine <=> acetyl-CoA + N1-acetylspermine  (peroxisome)

39. MAR06953, EC 1.2.1.-
   H2O + NAD+ + spermidine monoaldehyde 1 => 2 H+ + NADH + putreanine  (cytosol)
   Genes: V3C99_017662 or V3C99_018964
   Evidence: PMID 7040832, 10047787

40. MAR06954, EC 1.2.1.-
   H2O + NAD+ + spermidine monoaldehyde 2 => 2 H+ + isoputreanine + NADH  (cytosol)
   Genes: V3C99_017662 or V3C99_018964
   Evidence: PMID 7040832, 10047787

41. MAR06955, EC 2.6.1.82
   1-pyrroline + H2O <=> 4-aminobutanal  (mitochondria)
   Evidence: PMID 7040832, 10047787

42. 4-Aminobutyraldehyde:NAD+ oxidoreductase (MAR04605), EC 1.2.1.3
   4-aminobutanal + H2O + NADP+ => 4-aminobutyrate + 2 H+ + NADPH  (mitochondria)
   Genes: V3C99_001141 or V3C99_001712 or V3C99_013685 or V3C99_013686
   Evidence: PMID 10467734, 11790142, 4817964, 8155713, 8645224, 8786138

43. MAR06966, EC 2.5.1.46
   1,3-diaminopropane + 1-pyrroline <=> dehydrospermidine  (cytosol)
   Genes: V3C99_011666
   Evidence: PMID 9188485

44. MAR06973, EC 1.2.1.-
   2 H+ + NADH + spermic acid 1 <=> H2O + NAD+ + spermine monoaldehyde  (cytosol)
   Genes: V3C99_017662 or V3C99_018964
   Evidence: PMID 10047787, 7040832

45. N2-Acetyl-L-ornithine amidohydrolase (MAR08425), EC 3.5.1.14
   H2O + N-acetylornithine <=> acetate + ornithine  (cytosol)
   Genes: V3C99_001866 or V3C99_010078

46. L-Arginine amidinohydrolase (MAR08426), EC 3.5.3.1
   arginine + H2O => ornithine + urea  (mitochondria)
   Genes: V3C99_017173

47. MAR08427, EC 2.7.3.2
   ADP + creatine-phosphate + H+ <=> ATP + creatine  (mitochondria)
   Genes: V3C99_004358 or V3C99_019083

48. MAR08431
   creatine-phosphate => creatinine + Pi  (cytosol)

49. D-Proline:oxygen oxidoreductase (MAR08608), EC 1.4.3.3
   D-proline + O2 => 1-pyrroline-2-carboxylate + H+ + H2O2  (cytosol)
   Genes: V3C99_006169 or V3C99_015739

50. L-proline:(acceptor) oxidoreductase (MAR08611), EC 1.5.99.8
   FAD + proline => 1-pyrroline-5-carboxylate + FADH2 + H+  (mitochondria)
   Genes: V3C99_009268
   Evidence: PMID 18506409

51. 2, 3-Diketo-5-Methylthio-1-Phosphopentane Degradation Reaction (MAR00251)
   2,3-diketo-5-methylthiopentyl-1-phosphate + H2O + O2 => 4-methylthio-2-oxobutanoic acid + formate + 2 H+ + Pi  (cytosol)
   Evidence: PMID 2543672

52. MAR08607
   4-methylthio-2-oxobutanoic acid + glutamine + 2 H+ => glutamate + methionine  (cytosol)

53. D-Proline Oxidase, Perixosomal (MAR00442), EC 1.4.3.3
   FAD + D-proline => FADH2 + H+ + 1-pyrroline-2-carboxylate  (peroxisome)
   Genes: V3C99_006169 or V3C99_015739
   Evidence: PMID 16141519

54. N4-Acetylaminobutanal:NAD+ Oxidoreductase, Mitochondrial (MAR01523), EC 1.5.1.12
   H2O + NAD+ + N4-acetylaminobutanal => 2 H+ + NADH + 4-acetamidobutanoate  (mitochondria)
   Genes: V3C99_012772 or V3C99_013685 or V3C99_013686

55. L-Proline, 2-Oxoglutarate:Oxygen Oxidoreductase (4-Hydroxylating), Endoplasmatic Reticulum (MAR01649), EC 1.14.11.2
   O2 + AKG + proline => CO2 + succinate + trans-4-hydroxy-L-proline  (endoplasmic reticulum)
   Genes: (V3C99_001230 or V3C99_001231 or V3C99_008255) and V3C99_017203
   Evidence: PMID 12714038, 2543975, 3034602

56. L-Erythro-4-Hydroxyglutamate:2-Oxoglutarate Aminotransferase (MAR11399), EC 2.6.1.1
   AKG + L-erythro-4-hydroxyglutamate => glutamate + 4-hydroxy-2-oxoglutarate  (cytosol)
   Genes: V3C99_016521
   Evidence: PMID 13948827